BioModels MODEL1009150000: Gille2010_HepatoNet1_Metabolic_Network (part 4 of 11)

Publication: PMID 20823849

This is the genome-scale metabolic network of a hepatocyte described in the article:
HepatoNet1: a comprehensive metabolic reconstruction of the human hepatocyte for the analysis of liver physiology.
Gille C, Bölling C, Hoppe A, Bulik S, Hoffmann S, Hübner K, Karlstädt A, Ganeshan R, König M, Rother K, Weidlich M, Behre J and Holzhütter HG. Mol Syst Biol. 2010 Sep 7;6:411.; PmID: 20823849 , DOI: 10.1038/msb.2010.62
Abstract:
We present HepatoNet1, the first reconstruction of a comprehensive metabolic network of the human hepatocyte that is shown to accomplish a large canon of known metabolic liver functions. The network comprises 777 metabolites in six intracellular and two extracellular compartments and 2539 reactions, including 1466 transport reactions. It is based on the manual evaluation of >1500 original scientific research publications to warrant a high-quality evidence-based model. The final network is the result of an iterative process of data compilation and rigorous computational testing of network functionality by means of constraint-based modeling techniques. Taking the hepatic detoxification of ammonia as an example, we show how the availability of nutrients and oxygen may modulate the interplay of various metabolic pathways to allow an efficient response of the liver to perturbations of the homeostasis of blood compounds.
This model was taken from the supplementary materials of the article. Only the notes and the compartment names were slightly altered.

- palmitoleoyl-Carnitine(r): symbol HC10854_r; in Golgi_EndoplasmaticReticulum
- palmitoleoyl-Carnitine(c): symbol HC10854_c; in cytosol
- palmitoleoyl-Carnitine(m): symbol HC10854_m; in mitochondrion
- linoleic-Carnitine(r): symbol HC10855_r; in Golgi_EndoplasmaticReticulum
- linoleic-Carnitine(c): symbol HC10855_c; in cytosol
- linoleic-Carnitine(p): symbol HC10855_p; in peroxysome
- trans,cis-octadeca-2,9-dienoyl-CoA(m): symbol HC10856_m; in mitochondrion
- (S)-3-hydroxyoleyleoyl-CoA(m): symbol HC10857_m; in mitochondrion
- 3-oxooleoyl-CoA(m): symbol HC10858_m; in mitochondrion
- Malonyl-Carnitin(r): symbol HC10859_r; in Golgi_EndoplasmaticReticulum
- Malonyl-Carnitin(c): symbol HC10859_c; in cytosol
- Malonyl-Carnitin(m): symbol HC10859_m; in mitochondrion
- Malonyl-Carnitin(p): symbol HC10859_p; in peroxysome
- cis-(3S)-hydroxytetradec-7-enoyl-CoA(m): symbol HC11102_m; in mitochondrion
- Arachidonyl-Carnitine(r): symbol HC12236_r; in Golgi_EndoplasmaticReticulum
- Arachidonyl-Carnitine(c): symbol HC12236_c; in cytosol
- Arachidonyl-Carnitine(p): symbol HC12236_p; in peroxysome
- trans,cis-hexadeca-2,9-dienoyl-CoA(m): symbol HC12591_m; in mitochondrion
- (S)-3-hydroxypalmitoleoyl-CoA(m): symbol HC12592_m; in mitochondrion
- trans,cis-myristo-2,7-dienoyl-CoA(m): symbol HC12594_m; in mitochondrion
- trans,cis-dodeca-2,5-dienoyl-CoA(m): symbol HC12596_m; in mitochondrion
- 3(S)-3-hydroxydodecen-(5Z)-oyl-CoA(m): symbol HC12597_m; in mitochondrion

Reactions
1. r0001: S-Adenosylmethioninamine(c) => 5-Methylthioadenosine(c) + Adenosylmethioninamine-potential(c)
2. r0002: L-Carnitine(c) <=> L-Carnitine(r)
3. r0003: HDL(r) <=> 2 ApoA1(r) + 90 PC-VLDL-pool(r) + 30 PS-VLDL-pool(r) + 20 Cholesterol(r) + 25 PE-VLDL-pool(r) + 75 SM-pool(r)
4. r0004: HDL(l) => 2 ApoA1(l) + 90 PC-VLDL-pool(l) + 30 PS-VLDL-pool(l) + 20 Cholesterol(l) + 25 PE-VLDL-pool(l) + 75 SM-pool(l)
5. r0005: H2O(c) + Dehydroalanine(c) => Pyruvate(c) + NH3(c)
6. r0006: PPi(r) + H2O(r) => 2 Pi(r)
7. r0007: PPi(c) + H2O(c) => 2 Pi(c)
8. r0008: PPi(m) + H2O(m) => 2 Pi(m)
9. r0009: PPi(p) + H2O(p) => 2 Pi(p)
10. r0010: 2 H2O2(c) => O2(c) + 2 H2O(c)
11. r0011: 2 H2O2(m) => O2(m) + 2 H2O(m)
12. r0012: 2 H2O2(p) => O2(p) + 2 H2O(p)
13. r0013: Chitobiose(l) + H2O(l) => 2 N-Acetylglucosamine(l)
14. r0014: H2O(s) + Maltose(s) <=> 2 Glucose(s)
15. r0015: 2 5-Aminolevulinate(c) => Porphobilinogen(c) + 2 H2O(c)
16. r0016: O2(s) + 4 Fe2+(s) <=> 2 H2O(s) + 4 Fe3+(s)
17. r0017: O2(m) + 4 H+(PG)(m) + 4 Ferrocytochrome_C(m) => 4 Ferricytochrome_C(m) + 2 H2O(m) + 4 H+(PG)(c)
18. r0018: 4 Porphobilinogen(c) + H2O(c) => Hydroxymethylbilane(c) + 4 NH3(c)
19. r0019: ATP(m) + H2O(m) + 3 H+(PG)(m) <=> ADP(m) + Pi(m) + 3 H+(PG)(c)
20. r0020: ATP(c) => cAMP(c) + PPi(c)
21. r0021: NAD+(c) + 2 GSH(c) <=> GSSG(c) + NADH(c)
22. r0022: NAD+(m) + 2 GSH(m) <=> GSSG(m) + NADH(m)
23. r0023: NADH(c) + 2 Ferricytochrome_b5(c) <=> NAD+(c) + 2 Ferrocytochrome_b5(c)
24. r0024: N-(omega)-Hydroxyarginine(c) + O2(c) <=> H2O(c) + NO(c) + Citrulline(c)
25. r0025: 2 GSH(c) + NADP+(c) <=> GSSG(c) + NADPH(c)
26. r0026: 2 GSH(m) + NADP+(m) <=> GSSG(m) + NADPH(m)
27. r0027: 2 Cysteine(c) + NADP+(c) <=> NADPH(c) + Cystine(c)
28. r0028: ADP(c) + H2O(c) => AMP(c) + Pi(c)
29. r0029: ADP(s) + H2O(s) => AMP(s) + Pi(s)
30. r0030: ATP(c) + AMP(c) <=> 2 ADP(c)
31. r0031: ATP(m) + AMP(m) <=> 2 ADP(m)
32. r0032: ATP(c) + Dephospho-CoA(c) <=> ADP(c) + CoA(c)
33. r0033: ATP(m) + Dephospho-CoA(m) => ADP(m) + CoA(m)
34. r0034: 2 ATP(m) + CO2(m) + H2O(m) + NH3(m) <=> 2 ADP(m) + Pi(m) + Carbamoyl-P(m)
35. r0035: UDP(r) + H2O(r) => Pi(r) + UMP(r)
36. r0036: UDP(s) + H2O(s) <=> Pi(s) + UMP(s)
37. r0037: ATP(c) + UDP(c) <=> ADP(c) + UTP(c)
38. r0038: ATP(c) + UMP(c) <=> ADP(c) + UDP(c)
39. r0039: UTP(s) + H2O(s) => UDP(s) + Pi(s)
40. r0040: FAD(c) + H2O(c) => AMP(c) + FMN(c)
41. r0041: ATP(c) + Pyridoxal(c) => ADP(c) + Pyridoxal-P(c)
42. r0042: Pi(c) + PPi(c) + SAM(c) <=> ATP(c) + Methionine(c) + H2O(c)
43. r0043: SAM(c) <=> S-Adenosylmethioninamine(c) + CO2(c)
44. r0044: AMP(c) + H2O(c) <=> IMP(c) + NH3(c)
45. r0045: AMP(c) + H2O(c) => Pi(c) + Adenosine(c)
46. r0046: AMP(s) + H2O(s) => Pi(s) + Adenosine(s)
47. r0047: AMP(m) + H2O(m) => Pi(m) + Adenosine(m)
48. r0048: ATP(c) + Adenosine(c) <=> ADP(c) + AMP(c)
49. r0049: PAP(c) + H2O(c) => AMP(c) + Pi(c)
50. r0050: AMP(c) + PPi(c) <=> PRPP(c) + Adenine(c)
51. r0051: AMP(s) + PPi(s) <=> PRPP(s) + Adenine(s)
52. r0052: cAMP(c) + H2O(c) => AMP(c)
53. r0053: SAH(c) + H2O(c) <=> Adenosine(c) + Homocysteine(c)
54. r0054: ATP(c) + Pyruvate(c) <=> ADP(c) + PEP(c)
55. r0055: Methylglyoxal(c) + H2O(c) + NADP+(c) <=> Pyruvate(c) + NADPH(c)
56. r0056: Pyruvate(m) + CoA(m) + NAD+(m) => Acetyl-CoA(m) + CO2(m) + NADH(m)
57. r0057: NAD+(m) + Malate(m) <=> Pyruvate(m) + CO2(m) + NADH(m)
58. r0058: Malate(c) + NADP+(c) <=> Pyruvate(c) + CO2(c) + NADPH(c)
59. r0059: Malate(m) + NADP+(m) <=> Pyruvate(m) + CO2(m) + NADPH(m)
60. r0060: Serine(c) => Pyruvate(c) + NH3(c)
61. r0061: Acetyl-CoA(c) + H2O(c) => CoA(c) + Acetate(c)
62. r0062: Acetyl-CoA(m) + H2O(m) => CoA(m) + Acetate(m)
63. r0063: Malonyl-CoA(c) => Acetyl-CoA(c) + CO2(c)
64. r0064: Malonyl-CoA(m) => Acetyl-CoA(m) + CO2(m)
65. r0065: Malonyl-CoA(p) => Acetyl-CoA(p) + CO2(p)
66. r0066: ATP(c) + Acetate(c) + CoA(c) => AMP(c) + PPi(c) + Acetyl-CoA(c)
67. r0067: ATP(m) + Acetate(m) + CoA(m) => AMP(m) + PPi(m) + Acetyl-CoA(m)
68. r0068: Acetyl_adenylate(c) + CoA(c) => AMP(c) + Acetyl-CoA(c)
69. r0069: 2 Acetyl-CoA(c) <=> CoA(c) + Acetoacetyl-CoA(c)
70. r0070: 2 Acetyl-CoA(m) <=> CoA(m) + Acetoacetyl-CoA(m)
71. r0071: 2 Acetyl-CoA(p) <=> CoA(p) + Acetoacetyl-CoA(p)
72. r0072: ATP(m) + Glutamate(m) => ADP(m) + Glutamyl-5P(m)
73. r0073: Glutamate(m) + NAD+(m) + H2O(m) <=> AKG(m) + NADH(m) + NH3(m)
74. r0074: L-Glutamate_5-semialdehyde(m) + NAD+(m) + H2O(m) <=> Glutamate(m) + NADH(m)
75. r0075: Glutamate(m) + H2O(m) + NADP+(m) <=> AKG(m) + NADPH(m) + NH3(m)
76. r0076: ATP(c) + 2 H2O(c) + 5-Oxoproline(c) => ADP(c) + Pi(c) + Glutamate(c)
77. r0077: ATP(c) + Glutamate(c) + NH3(c) => ADP(c) + Pi(c) + Glutamine(c)
78. r0078: Glutamine(m) + H2O(m) => Glutamate(m) + NH3(m)
79. r0079: ATP(c) + Glutamine(c) + H2O(c) + Deamido-NAD(c) => AMP(c) + PPi(c) + NAD+(c) + Glutamate(c)
80. r0080: Alanine(c) + AKG(c) <=> Pyruvate(c) + Glutamate(c)
81. r0081: Alanine(m) + AKG(m) <=> Pyruvate(m) + Glutamate(m)
82. r0082: Oxalosuccinate(c) <=> AKG(c) + CO2(c)
83. r0083: Oxalosuccinate(m) <=> AKG(m) + CO2(m)
84. r0084: Oxalosuccinate(p) <=> AKG(p) + CO2(p)
85. r0085: 2-Oxoglutaramate(c) + H2O(c) => AKG(c) + NH3(c)
86. r0086: 2-Oxoglutaramate(m) + H2O(m) => AKG(m) + NH3(m)
87. r0087: H2O2(c) + 2 GSH(c) => GSSG(c) + 2 H2O(c)
88. r0088: H2O2(s) + 2 GSH(s) => GSSG(s) + 2 H2O(s)
89. r0089: H2O2(m) + 2 GSH(m) => GSSG(m) + 2 H2O(m)
90. r0090: Pyridoxamine-P(c) + H2O(c) + O2(c) => H2O2(c) + Pyridoxal-P(c) + NH3(c)
91. r0091: O2(c) + Pyridoxine-P(c) <=> H2O2(c) + Pyridoxal-P(c)
92. r0092: UDP-glucose(c) + H2O(c) + 2 NAD+(c) => 2 NADH(c) + UDP-glucuronate(c)
93. r0093: UDP-glucose(s) + H2O(s) => Glucose-1P(s) + UMP(s)
94. r0094: UTP(c) + Glucose-1P(c) => PPi(c) + UDP-glucose(c)
95. r0095: UDP-glucose(c) <=> UDP-galactose(c)
96. r0096: Protoporphyrin(m) + Fe2+(m) => Heme(m)
97. r0097: ATP(c) + Acetate(c) => PPi(c) + Acetyl_adenylate(c)
98. r0098: GDP(s) + H2O(s) <=> GMP(s) + Pi(s)
99. r0099: ATP(c) + GDP(c) <=> ADP(c) + GTP(c)
100. r0100: ATP(m) + GDP(m) <=> ADP(m) + GTP(m)
101. r0101: ATP(c) + GMP(c) <=> ADP(c) + GDP(c)
102. r0102: ATP(m) + GMP(m) <=> ADP(m) + GDP(m)
103. r0103: GTP(s) + H2O(s) => GDP(s) + Pi(s)
104. r0104: NAD+(c) + Malate(c) <=> OAA(c) + NADH(c)
105. r0105: NAD+(m) + Malate(m) <=> OAA(m) + NADH(m)
106. r0106: ATP(m) + Pyruvate(m) + HCO3-(m) <=> ADP(m) + Pi(m) + OAA(m)
107. r0107: Citrate(m) + CoA(m) <=> Acetyl-CoA(m) + H2O(m) + OAA(m)
108. r0108: ATP(c) + Citrate(c) + CoA(c) => ADP(c) + Pi(c) + Acetyl-CoA(c) + OAA(c)
109. r0109: AKG(c) + Aspartate(c) <=> OAA(c) + Glutamate(c)
110. r0110: AKG(m) + Aspartate(m) <=> OAA(m) + Glutamate(m)
111. r0111: SAM(c) + Glycine(c) <=> SAH(c) + Sarcosine(c)
112. r0112: ATP(m) + Succinate(m) + CoA(m) <=> ADP(m) + Pi(m) + Succinyl-CoA(m)
113. r0113: UDP-N-acetylglucosamine(r) + H2O(r) => N-Acetyl-D-mannosamine(r) + UDP(r)
114. r0114: UDP-N-acetylglucosamine(c) + H2O(c) <=> N-Acetyl-D-mannosamine(c) + UDP(c)
115. r0115: UTP(c) + N-Acetylglucosamine-1P(c) => PPi(c) + UDP-N-acetylglucosamine(c)
116. r0116: UDP-N-acetylglucosamine(c) <=> UDP-N-acetyl-D-galactosamine(c)
117. r0117: GTP(c) + H2O(c) <=> 6-[(1S,2R)-1,2-Dihydroxy-3-triphosphooxypropyl]-7,8-dihydropterin(c) + Formate(c)
118. r0118: GTP(n) + H2O(n) <=> 6-[(1S,2R)-1,2-Dihydroxy-3-triphosphooxypropyl]-7,8-dihydropterin(n) + Formate(n)
119. r0119: GTP(c) + H2O(c) => GMP(c) + PPi(c)
120. r0120: GTP(c) + H2O(c) <=> Formamidopyrimidine_nucleoside_triphosphate(c)
121. r0121: GTP(n) + H2O(n) <=> Formamidopyrimidine_nucleoside_triphosphate(n)
122. r0122: GTP(c) + Pyruvate(c) <=> GDP(c) + PEP(c)
123. r0123: GTP(c) + OAA(c) => GDP(c) + PEP(c) + CO2(c)
124. r0124: GTP(m) + OAA(m) => GDP(m) + PEP(m) + CO2(m)
125. r0125: GTP(m) + Succinate(m) + CoA(m) <=> GDP(m) + Pi(m) + Succinyl-CoA(m)
126. r0126: GTP(c) => PPi(c) + cGMP(c)
127. r0127: H2O(c) + Asparagine(c) => Aspartate(c) + NH3(c)
128. r0128: Aspartate(c) <=> beta-Alanine(c) + CO2(c)
129. r0129: GSH(c) + H2O(c) <=> Glutamate(c) + Cys-Gly(c)
130. r0130: GSH(s) + H2O(s) <=> Glutamate(s) + Cys-Gly(s)
131. r0131: ATP(c) + gamma-Glutamyl-cysteine(c) + Glycine(c) => ADP(c) + Pi(c) + GSH(c)
132. r0132: PAPS(c) + H2O(c) => Adenylyl_sulfate(c) + Pi(c)
133. r0133: ATP(c) + Adenylyl_sulfate(c) => ADP(c) + PAPS(c)
134. r0134: CMP(c) + H2O(c) => Cytidine(c) + Pi(c)
135. r0135: CMP(s) + H2O(s) => Cytidine(s) + Pi(s)
136. r0136: ATP(c) + CMP(c) <=> ADP(c) + CDP(c)
137. r0137: ATP(m) + CMP(m) => ADP(m) + CDP(m)
138. r0138: ATP(c) + Cytidine(c) => ADP(c) + CMP(c)
139. r0139: CDP(s) + H2O(s) <=> CMP(s) + Pi(s)
140. r0140: Sulfite(c) + H2O(c) + 2 Ferricytochrome_C(m) => Sulfate(c) + 2 Ferrocytochrome_C(m)
141. r0141: ATP(c) + Sulfate(c) => PPi(c) + Adenylyl_sulfate(c)
142. r0142: Sulfite(m) + O2(m) + H2O(m) => Sulfate(m) + H2O2(m)
143. r0143: ATP(c) + Riboflavin(c) <=> ADP(c) + FMN(c)
144. r0144: Arginine(c) + H2O(c) <=> Urea(c) + Ornithine(c)
145. r0145: Arginine(c) + 2 O2(c) + NADPH(c) <=> NO(c) + Citrulline(c) + 2 H2O(c) + NADP+(c)
146. r0146: Arginine(c) + O2(c) + NADPH(c) <=> N-(omega)-Hydroxyarginine(c) + H2O(c) + NADP+(c)
147. r0147: Arginine(c) + Glycine(c) <=> Guanidinoacetate(c) + Ornithine(c)
148. r0148: Arginine(m) <=> CO2(m) + Agmatine(m)
149. r0149: H2O(s) + CTP(s) <=> CDP(s) + Pi(s)
150. r0150: ATP(c) + CDP(c) <=> ADP(c) + CTP(c)
151. r0151: ATP(m) + CDP(m) => ADP(m) + CTP(m)
152. r0152: ATP(c) + UTP(c) + NH3(c) => ADP(c) + Pi(c) + CTP(c)
153. r0153: Pyruvate(c) + CTP(c) <=> CDP(c) + PEP(c)
154. r0154: ATP(c) + UTP(c) + Glutamine(c) + H2O(c) => ADP(c) + Pi(c) + Glutamate(c) + CTP(c)
155. r0155: 2 ATP(c) + Glutamine(c) + H2O(c) + HCO3-(c) => 2 ADP(c) + Pi(c) + Glutamate(c) + Carbamoyl-P(c)
156. r0156: Glutamine(c) + Pyruvate(c) => 2-Oxoglutaramate(c) + Alanine(c)
157. r0157: Glutamine(m) + Pyruvate(m) => 2-Oxoglutaramate(m) + Alanine(m)
158. r0158: ATP(c) + Glutamine(c) + H2O(c) + Aspartate(c) <=> AMP(c) + PPi(c) + Glutamate(c) + Asparagine(c)
159. r0159: 3-Phosphoserine(c) + H2O(c) => Serine(c) + Pi(c)
160. r0160: Serine(c) + Pyruvate(c) => Hydroxypyruvate(c) + Alanine(c)
161. r0161: Serine(c) => H2O(c) + Dehydroalanine(c)
162. r0162: Methanol(c) + H2O2(c) <=> 2 H2O(c) + Formaldehyde(c)
163. r0163: AKG(m) + Thiamin-PP(m) <=> 3-Carboxy-1-hydroxypropyl-ThPP(m) + CO2(m)
164. r0164: 2PG(c) <=> PEP(c) + H2O(c)
165. r0165: UTP(c) + Pyruvate(c) <=> UDP(c) + PEP(c)
166. r0166: UTP(s) + H2O(s) => PPi(s) + UMP(s)
167. r0167: AKG(m) + Ornithine(m) <=> L-Glutamate_5-semialdehyde(m) + Glutamate(m)
168. r0168: Ornithine(c) <=> Putrescine(c) + CO2(c)
169. r0169: Tryptophan(c) + O2(c) <=> L-Formylkynurenine(c)
170. r0170: 2 Farnesyl-PP(r) <=> PPi(r) + Presqualene-PP(r)
171. r0171: L-Lactate(c) + NAD+(c) <=> Pyruvate(c) + NADH(c)
172. r0172: L-Lactate(m) + NAD+(m) => Pyruvate(m) + NADH(m)
173. r0173: L-Lactate(p) + NAD+(p) <=> Pyruvate(p) + NADH(p)
174. r0174: CoA(m) + NAD+(m) + 3-Oxopropanoate(m) => Acetyl-CoA(m) + CO2(m) + NADH(m)
175. r0175: 1-Pyrroline-5-carboxylate(m) + H2O(m) <=> L-Glutamate_5-semialdehyde(m)
176. r0176: Acetaldehyde(c) + NAD+(c) + H2O(c) => Acetate(c) + NADH(c)
177. r0177: Acetaldehyde(c) + H2O(c) + NADP+(c) => Acetate(c) + NADPH(c)
178. r0178: Succinate_semialdehyde(m) + NAD+(m) + H2O(m) <=> Succinate(m) + NADH(m)
179. r0179: H2O(m) + Succinate_semialdehyde(m) + NADP+(m) <=> Succinate(m) + NADPH(m)
180. r0180: H2O(m) + Saccharopine(m) + NADP+(m) <=> AKG(m) + NADPH(m) + Lysine(m)
181. r0181: H2O(s) + ITP(s) <=> IDP(s) + Pi(s)
182. r0182: ATP(c) + IDP(c) <=> ADP(c) + ITP(c)
183. r0183: Tyrosine(c) + AKG(c) <=> 4-Hydroxyphenylpyruvate(c) + Glutamate(c)
184. r0184: ATP(c) + Acetyl-CoA(c) + HCO3-(c) => ADP(c) + Pi(c) + Malonyl-CoA(c)
185. r0185: ATP(m) + Acetyl-CoA(m) + HCO3-(m) => ADP(m) + Pi(m) + Malonyl-CoA(m)
186. r0186: Ethanolamine-P(c) + H2O(c) => Acetaldehyde(c) + Pi(c) + NH3(c)
187. r0187: Ethanol(c) + NAD+(c) <=> Acetaldehyde(c) + NADH(c)
188. r0188: ATP(c) + Fructose-6P(c) => ADP(c) + Fructose-2,6PP(c)
189. r0189: Glucosamine-6P(c) + H2O(c) <=> Fructose-6P(c) + NH3(c)
190. r0190: Glutamine(c) + Fructose-6P(c) => Glutamate(c) + Glucosamine-6P(c)
191. r0191: UTP(c) + Fructose-6P(c) => UDP(c) + Fructose-1,6PP(c)
192. r0192: Glucose-6P(c) <=> Fructose-6P(c)
193. r0193: Cysteine(c) + H2O(c) <=> Pyruvate(c) + H2S(c) + NH3(c)
194. r0194: Sucrose(s) + H2O(s) <=> Fructose(s) + Glucose(s)
195. r0195: Glycine(m) + Succinyl-CoA(m) <=> CoA(m) + CO2(m) + 5-Aminolevulinate(m)
196. r0196: Glycine(m) + Succinyl-CoA(m) <=> CoA(m) + 2-Amino-3-oxoadipate(m)
197. r0197: (R)-Methylmalonyl-CoA(m) <=> Succinyl-CoA(m)
198. r0198: Glucose-6P(r) + NADP+(r) <=> NADPH(r) + Glucono-1,5-lactone-6P(r)
199. r0199: Glucose-6P(c) + NADP+(c) <=> NADPH(c) + Glucono-1,5-lactone-6P(c)
200. r0200: Inositol-1P(c) <=> Glucose-6P(c)
201. r0201: NAD+(c) + sn-Glycerol-3P(c) <=> DHAP(c) + NADH(c)
202. r0202: NAD+(p) + sn-Glycerol-3P(p) <=> DHAP(p) + NADH(p)
203. r0203: ATP(c) + Glycerol(c) <=> ADP(c) + sn-Glycerol-3P(c)
204. r0204: ATP(m) + Glycerol(m) <=> ADP(m) + sn-Glycerol-3P(m)
205. r0205: Ubiquinone(m) + sn-Glycerol-3P(c) <=> DHAP(c) + Ubiquinol(m)
206. r0206: ATP(c) + Fructose(c) <=> ADP(c) + Fructose-1P(c)
207. r0207: GDP(c) + Mannose-1P(c) <=> Pi(c) + GDP-mannose(c)
208. r0208: GTP(c) + Mannose-1P(c) <=> PPi(c) + GDP-mannose(c)
209. r0209: GDP-mannose(c) => GDP-4-dehydro-6-deoxy-D-mannose(c) + H2O(c)
210. r0210: Serine(c) + H2S(c) => Cysteine(c) + H2O(c)
211. r0211: Cysteine(c) + O2(c) <=> 3-Sulfinoalanine(c)
212. r0212: ATP(c) + Glutamate(c) + Cysteine(c) => ADP(c) + Pi(c) + gamma-Glutamyl-cysteine(c)
213. r0213: Cysteine(c) + AKG(c) => Mercaptopyruvate(c) + Glutamate(c)
214. r0214: H2O(c) + Cys-Gly(c) <=> Cysteine(c) + Glycine(c)
215. r0215: H2O(s) + Cys-Gly(s) <=> Cysteine(s) + Glycine(s)
216. r0216: H2O(c) + 3-Ureidopropionate(c) => beta-Alanine(c) + CO2(c) + NH3(c)
217. r0217: beta-Alanine(m) + AKG(m) <=> Glutamate(m) + 3-Oxopropanoate(m)
218. r0218: ATP(c) + CoA(c) + Propanoate(c) <=> AMP(c) + PPi(c) + Propanoyl-CoA(c)
219. r0219: ATP(m) + CoA(m) + Propanoate(m) <=> AMP(m) + PPi(m) + Propanoyl-CoA(m)
220. r0220: Propinol_adenylate(c) + CoA(c) <=> AMP(c) + Propanoyl-CoA(c)
221. r0221: Propinol_adenylate(m) + CoA(m) <=> AMP(m) + Propanoyl-CoA(m)
222. r0222: Propanoyl-CoA(m) + Acetyl-CoA(m) <=> CoA(m) + 2-Methylacetoacetyl-CoA(m)
223. r0223: 2-Methyl-3-oxopropanoate(m) + CoA(m) + NAD+(m) => Propanoyl-CoA(m) + CO2(m) + NADH(m)
224. r0224: THF(c) + NAD+(c) <=> Dihydrofolate(c) + NADH(c)
225. r0225: THF(c) + NADP+(c) <=> Dihydrofolate(c) + NADPH(c)
226. r0226: THF(m) + NADP+(m) <=> Dihydrofolate(m) + NADPH(m)
227. r0227: 10-Formyl-THF(c) + H2O(c) + NADP+(c) => THF(c) + CO2(c) + NADPH(c)
228. r0228: THF(c) + Formate(c) + ATP(c) => ADP(c) + Pi(c) + 10-Formyl-THF(c)
229. r0229: THF(m) + Formate(m) + ATP(m) => ADP(m) + Pi(m) + 10-Formyl-THF(m)
230. r0230: 5,10-Methylene-THF(c) + Glycine(c) + H2O(c) <=> THF(c) + Serine(c)
231. r0231: 5,10-Methylene-THF(m) + Glycine(m) + H2O(m) <=> THF(m) + Serine(m)
232. r0232: 5-Methyl-THF(c) + Homocysteine(c) <=> THF(c) + Methionine(c)
233. r0233: UDP-glucose(c) + Galactose-1P(c) => Glucose-1P(c) + UDP-galactose(c)
234. r0234: IDP(s) + H2O(s) <=> IMP(s) + Pi(s)
235. r0235: Orotidine-5P(c) <=> CO2(c) + UMP(c)
236. r0236: 5,6-Dihydrouracil(c) + NAD+(c) <=> Uracil(c) + NADH(c)
237. r0237: 5,6-Dihydrouracil(c) + NADP+(c) <=> Uracil(c) + NADPH(c)
238. r0238: Kynurenine(c) + H2O(c) <=> Anthranilate(c) + Alanine(c)
239. r0239: Formylanthranilate(c) + H2O(c) <=> Formate(c) + Anthranilate(c)
240. r0240: Threonine(c) <=> 2-Oxobutyrate(c) + NH3(c)
241. r0241: H2O(c) + L-Cystathionine(c) <=> Cysteine(c) + NH3(c) + 2-Oxobutyrate(c)
242. r0242: DHAP(s) + H2O(s) <=> Glycerone(s) + Pi(s)
243. r0243: GAP(c) <=> DHAP(c)
244. r0244: ATP(c) + Choline(c) => ADP(c) + Phosphocholine(c)
245. r0245: Glycerol(c) + NADP+(c) <=> Glyceraldehyde(c) + NADPH(c)
246. r0246: Glycerol(m) + NADP+(m) => Glyceraldehyde(m) + NADPH(m)
247. r0247: ATP(c) + Ribose-5P(c) => AMP(c) + PRPP(c)
248. r0248: ATP(c) + Ribose(c) => ADP(c) + Ribose-5P(c)
249. r0249: Ribose-5P(r) <=> Ribulose-5P(r)
250. r0250: Ribose-5P(c) <=> Ribulose-5P(c)
251. r0251: Ribose-1P(c) <=> Ribose-5P(c)
252. r0252: ATP(c) + Glyceraldehyde(c) <=> ADP(c) + GAP(c)
253. r0253: GAP(c) + Pi(c) + NAD+(c) <=> 1,3DPG(c) + NADH(c)
254. r0254: 2-Deoxy-D-ribose-5P(c) <=> GAP(c) + Acetaldehyde(c)
255. r0255: Fructose-6P(c) + GAP(c) <=> D-Xylulose-5P(c) + Erythrose-4P(c)
256. r0256: Fructose-1,6PP(c) <=> DHAP(c) + GAP(c)
257. r0257: 5-Phosphoribosylamine(c) + PPi(c) + Glutamate(c) <=> Glutamine(c) + PRPP(c) + H2O(c)
258. r0258: Malate(c) <=> Fumarate(c) + H2O(c)
259. r0259: Malate(m) <=> Fumarate(m) + H2O(m)
260. r0260: Adenylosuccinate(c) => Fumarate(c) + AMP(c)
261. r0261: Argininosuccinate(c) <=> Fumarate(c) + Arginine(c)
262. r0262: Leucine(m) + AKG(m) <=> Glutamate(m) + 4-Methyl-2-oxopentanoate(m)
263. r0263: Valine(m) + AKG(m) => Glutamate(m) + 3-Methyl-2-oxobutyrate(m)
264. r0264: Isoleucine(m) + AKG(m) <=> Glutamate(m) + 2-Oxo-3-methylvalerate(m)
265. r0265: ATP(c) + Galactose(c) => ADP(c) + Galactose-1P(c)
266. r0266: Lactose(s) + H2O(s) <=> Glucose(s) + Galactose(s)
267. r0267: CMP-N-acetylneuraminate(c) + O2(c) + NADH(c) <=> CMP-NeuNGc(c) + NAD+(c) + H2O(c)
268. r0268: CMP-N-acetylneuraminate(c) + O2(c) + NADPH(c) <=> CMP-NeuNGc(c) + H2O(c) + NADP+(c)
269. r0269: CTP(n) + N-Acetylneuraminate(n) <=> PPi(n) + CMP-N-acetylneuraminate(n)
270. r0270: ATP(p) + (R)-5-Diphosphomevalonate(p) <=> CO2(p) + Isopentenyl-PP(p) + ADP(p) + Pi(p)
271. r0271: Isopentenyl-PP(p) <=> Dimethylallyl-PP(p)
272. r0272: IMP(c) + H2O(c) => Inosine(c) + Pi(c)
273. r0273: IMP(c) + H2O(c) <=> FAICAR(c)
274. r0274: IMP(c) + NAD+(c) + H2O(c) => Xanthosine-5P(c) + NADH(c)
275. r0275: IMP(c) + PPi(c) <=> Hypoxanthine(c) + PRPP(c)
276. r0276: IMP(c) + NH3(c) + NADP+(c) <=> GMP(c) + NADPH(c)
277. r0277: GTP(c) + IMP(c) + Aspartate(c) => GDP(c) + Pi(c) + Adenylosuccinate(c)
278. r0278: ATP(c) + dADP(c) <=> ADP(c) + dATP(c)
279. r0279: ATP(m) + dADP(m) <=> ADP(m) + dATP(m)
280. r0280: Pyruvate(c) + dATP(c) <=> dADP(c) + PEP(c)
281. r0281: Putrescine(s) + O2(s) + H2O(s) <=> H2O2(s) + 4-Aminobutanal(s) + NH3(s)
282. r0282: H2O(m) + Agmatine(m) <=> Putrescine(m) + Urea(m)
283. r0283: ATP(c) + Histidine(c) + beta-Alanine(c) => AMP(c) + PPi(c) + Carnosine(c)
284. r0284: Carnosine(c) + H2O(c) => beta-Alanine(c) + Histidine(c)
285. r0285: Histidine(c) <=> Histamine(c) + CO2(c)
286. r0286: Histidine(c) <=> Urocanate(c) + NH3(c)
287. r0287: Acetyl-CoA(m) + Butyryl-CoA(m) <=> CoA(m) + 3-Oxohexanoyl-CoA(m)
288. r0288: Inositol(c) + O2(c) => H2O(c) + Glucuronate(c)
289. r0289: Inositol-1P(c) + H2O(c) => Inositol(c) + Pi(c)
290. r0290: ATP(c) + N-Acetylglucosamine(c) => ADP(c) + N-Acetylglucosamine-6P(c)
291. r0291: N-Acetylglucosamine(c) <=> N-Acetyl-D-mannosamine(c)
292. r0292: 5,10-Methylene-THF(m) + NAD+(m) <=> 5,10-Methenyl-THF(m) + NADH(m)
293. r0293: 5,10-Methylene-THF(c) + NADP+(c) <=> 5,10-Methenyl-THF(c) + NADPH(c)
294. r0294: 5,10-Methylene-THF(m) + NADP+(m) <=> 5,10-Methenyl-THF(m) + NADPH(m)
295. r0295: Glycine(m) + THF(m) + NAD+(m) <=> 5,10-Methylene-THF(m) + CO2(m) + NADH(m) + NH3(m)
296. r0296: 5-Methyl-THF(c) + NADP+(c) <=> 5,10-Methylene-THF(c) + NADPH(c)
297. r0297: GMP(c) + H2O(c) => Pi(c) + Guanosine(c)
298. r0298: GMP(s) + H2O(s) => Pi(s) + Guanosine(s)
299. r0299: ATP(m) + Guanosine(m) <=> ADP(m) + GMP(m)
300. r0300: GMP(c) + PPi(c) <=> Guanine(c) + PRPP(c)
301. r0301: ATP(c) + Xanthosine-5P(c) + NH3(c) => AMP(c) + PPi(c) + GMP(c)
302. r0302: ATP(c) + Xanthosine-5P(c) + Glutamine(c) + H2O(c) => AMP(c) + PPi(c) + GMP(c) + Glutamate(c)
303. r0303: H2O(c) + cGMP(c) => GMP(c)
304. r0304: Proline(c) + NAD+(c) <=> 1-Pyrroline-5-carboxylate(c) + NADH(c)
305. r0305: Proline(c) + NADP+(c) <=> 1-Pyrroline-5-carboxylate(c) + NADPH(c)
306. r0306: PPi(c) + Nicotinamide_D-ribonucleotide(c) <=> Nicotinamide(c) + PRPP(c)
307. r0307: Palmitoyl-CoA(p) + H2O(p) <=> CoA(p) + Palmitate(p)
308. r0308: Arachidonyl-CoA(p) + H2O(p) <=> CoA(p) + Arachidonate(p)
309. r0309: Palmitoyl-CoA(m) + NADP+(m) <=> (2E)-Hexadecenoyl-CoA(m) + NADPH(m)
310. r0310: Palmitoyl-CoA(m) + Ubiquinone(m) => (2E)-Hexadecenoyl-CoA(m) + Ubiquinol(m)
311. r0311: Palmitate(r) + ATP(r) + CoA(r) => Palmitoyl-CoA(r) + AMP(r) + PPi(r)
312. r0312: Palmitate(c) + ATP(c) + CoA(c) => Palmitoyl-CoA(c) + AMP(c) + PPi(c)
313. r0313: Serine(c) + Palmitoyl-CoA(c) <=> 3-Dehydrosphinganine(c) + CoA(c) + CO2(c)
314. r0314: Serine(c) + Homocysteine(c) <=> H2O(c) + L-Cystathionine(c)
315. r0315: Citrate(c) <=> Isocitrate(c)
316. r0316: Citrate(m) <=> Isocitrate(m)
317. r0317: Citrate(m) <=> cis-Aconitate(m) + H2O(m)
318. r0318: ATP(c) + Propanoate(c) <=> PPi(c) + Propinol_adenylate(c)
319. r0319: ATP(m) + Propanoate(m) <=> PPi(m) + Propinol_adenylate(m)
320. r0320: ATP(c) + CoA(c) + Acetoacetate(c) => AMP(c) + PPi(c) + Acetoacetyl-CoA(c)
321. r0321: ATP(m) + CoA(m) + Acetoacetate(m) => AMP(m) + PPi(m) + Acetoacetyl-CoA(m)
322. r0322: HMG-CoA(m) <=> Acetyl-CoA(m) + Acetoacetate(m)
323. r0323: NAD+(m) + (R)-3-Hydroxybutanoate(m) <=> NADH(m) + Acetoacetate(m)
324. r0324: Fumarate(c) + Acetoacetate(c) <=> Fumarylacetoacetate(c) + H2O(c)
325. r0325: Acetoacetate(m) <=> CO2(m) + Acetone(m)
326. r0326: UDP-glucuronate(r) => UDP-xylose(r) + CO2(r)
327. r0327: Glycerate(c) + NADP+(c) <=> Hydroxypyruvate(c) + NADPH(c)
328. r0328: Carbamoyl-P(c) + Aspartate(c) => Pi(c) + N-Carbamoyl-L-aspartate(c)
329. r0329: Carbamoyl-P(m) + Ornithine(m) <=> Pi(m) + Citrulline(m)
330. r0330: Dihydrothymine(c) + NAD+(c) <=> Thymine(c) + NADH(c)
331. r0331: Dihydrothymine(m) + NAD+(m) <=> Thymine(m) + NADH(m)
332. r0332: Dihydrothymine(c) + NADP+(c) <=> Thymine(c) + NADPH(c)
333. r0333: Cholesterol(r) + NADP+(r) <=> Provitamin_D3(r) + NADPH(r)
334. r0334: Cholesterol(r) + NADP+(r) <=> NADPH(r) + Desmosterol(r)
335. r0335: Cholesterol(r) + O2(r) + NADPH(r) <=> 7alpha-Hydroxycholesterol(r) + H2O(r) + NADP+(r)
336. r0336: ATP(c) + Ethanolamine(c) => ADP(c) + Ethanolamine-P(c)
337. r0337: ATP(c) + 3PG(c) <=> ADP(c) + 1,3DPG(c)
338. r0338: 3PG(c) + NAD+(c) => 3-Phosphonooxypyruvate(c) + NADH(c)
339. r0339: ATP(c) + Glycerate(c) => ADP(c) + 3PG(c)
340. r0340: ATP(m) + Glycerate(m) => ADP(m) + 3PG(m)
341. r0341: 2PG(c) <=> 3PG(c)
342. r0342: 6-Phospho-D-gluconate(r) + NADP+(r) <=> NADPH(r) + CO2(r) + Ribulose-5P(r)
343. r0343: 6-Phospho-D-gluconate(c) + NADP+(c) <=> NADPH(c) + CO2(c) + Ribulose-5P(c)
344. r0344: Ribulose-5P(c) <=> D-Xylulose-5P(c)
345. r0345: ATP(c) + dAMP(c) <=> ADP(c) + dADP(c)
346. r0346: H2O(c) + Adenosine(c) <=> Inosine(c) + NH3(c)
347. r0347: H2O(s) + Adenosine(s) <=> Inosine(s) + NH3(s)
348. r0348: ATP(c) + Thymidine(c) => ADP(c) + dTMP(c)
349. r0349: ATP(m) + Thymidine(m) => ADP(m) + dTMP(m)
350. r0350: dTMP(c) + H2O(c) => Thymidine(c) + Pi(c)
351. r0351: dTMP(m) + H2O(m) => Thymidine(m) + Pi(m)
352. r0352: Thymidine(c) + Pi(c) <=> Thymine(c) + 2-Deoxy-D-ribose-1P(c)
353. r0353: Glucose(c) + ATP(c) => Glucose-6P(c) + ADP(c)
354. r0354: Glucose(c) + ITP(c) => Glucose-6P(c) + IDP(c)
355. r0355: Glucose(c) + dATP(c) => Glucose-6P(c) + dADP(c)
356. r0356: Fructose(c) + ATP(c) => Fructose-6P(c) + ADP(c)
357. r0357: Fructose(c) + ITP(c) => Fructose-6P(c) + IDP(c)
358. r0358: Fructose(c) + dATP(c) => Fructose-6P(c) + dADP(c)
359. r0359: Mannose(c) + ATP(c) => Mannose-6P(c) + ADP(c)
360. r0360: Mannose(c) + ITP(c) => Mannose-6P(c) + IDP(c)
361. r0361: Mannose(c) + dATP(c) => Mannose-6P(c) + dADP(c)
362. r0362: Glucosamine(c) + ATP(c) => Glucosamine-6P(c) + ADP(c)
363. r0363: Glucosamine(c) + ITP(c) => Glucosamine-6P(c) + IDP(c)
364. r0364: Glucosamine(c) + dATP(c) => Glucosamine-6P(c) + dADP(c)
365. r0365: Hydracrylate(m) + NAD+(m) => NADH(m) + 3-Oxopropanoate(m)
366. r0366: ACP(c) + H2O(c) => Phosphopantetheine(c) + Apo-ACP(c)
367. r0367: Acetyl-CoA(c) + ACP(c) <=> CoA(c) + Acetyl-ACP(c)
368. r0368: CoA(c) + Apo-ACP(c) => PAP(c) + ACP(c)
369. r0369: ACP(c) + Malonyl-CoA(c) <=> CoA(c) + Malonyl-ACP(c)
370. r0370: Sedoheptulose-7P(c) + GAP(c) <=> Ribose-5P(c) + D-Xylulose-5P(c)
371. r0371: 5,10-Methenyl-THF(c) + H2O(c) <=> 10-Formyl-THF(c)
372. r0372: 5,10-Methenyl-THF(m) + H2O(m) <=> 10-Formyl-THF(m)
373. r0373: Dimethylallyl-PP(p) + Isopentenyl-PP(p) <=> PPi(p) + Geranyl-PP(p)
374. r0374: dCMP(c) + H2O(c) <=> dUMP(c) + NH3(c)
375. r0375: dCMP(c) + H2O(c) => Deoxycytidine(c) + Pi(c)
376. r0376: ATP(c) + dCMP(c) <=> ADP(c) + dCDP(c)
377. r0377: ATP(c) + Deoxycytidine(c) => ADP(c) + dCMP(c)
378. r0378: dCDP(c) + H2O(c) => dCMP(c) + Pi(c)
379. r0379: Guanine(c) + H2O(c) <=> Xanthine(c) + NH3(c)
380. r0380: Lactose-6P(s) + H2O(s) <=> Lactose(s) + Pi(s)
381. r0381: NAD+(c) + H2O(c) + Hypotaurine(c) <=> NADH(c) + Taurine(c)
382. r0382: Dihydrolipoamide(m) + NAD+(m) <=> Lipoamide(m) + NADH(m)
383. r0383: Pyruvate(m) + Lipoamide(m) => S-Acetyldihydrolipoamide(m) + CO2(m)
384. r0384: AKG(m) + Lipoamide(m) => S-Succinyldihydrolipoamide(m) + CO2(m)
385. r0385: 3-Methyl-2-oxobutyrate(m) + Lipoamide(m) => CO2(m) + S-(2-Methylpropanoyl)-dihydrolipoamide(m)
386. r0386: 4-Methyl-2-oxopentanoate(m) + Lipoamide(m) => S-(3-Methylbutanoyl)-dihydrolipoamide(m) + CO2(m)
387. r0387: Hexadecanoyl-ACP(c) + H2O(c) <=> ACP(c) + Palmitate(c)
388. r0388: H2O(c) + O2(c) + Pyridoxamine(c) <=> Pyridoxal(c) + H2O2(c) + NH3(c)
389. r0389: Pyridoxine(c) + O2(c) <=> Pyridoxal(c) + H2O2(c)
390. r0390: H2O(s) + Isomaltose(s) <=> 2 Glucose(s)
391. r0391: Nicotinate_ribonucleotide(c) + PPi(c) <=> Nicotinate(c) + PRPP(c)
392. r0392: Glyceraldehyde(c) + NAD+(c) + H2O(c) <=> Glycerate(c) + NADH(c)
393. r0393: Glyceraldehyde(m) + NAD+(m) + H2O(m) => Glycerate(m) + NADH(m)
394. r0394: Hypoxanthine(c) + NAD+(c) + H2O(c) <=> Xanthine(c) + NADH(c)
395. r0395: Hypoxanthine(c) + O2(c) + H2O(c) <=> Xanthine(c) + H2O2(c)
396. r0396: H2O(r) + Glucose-6P(r) => Glucose(r) + Pi(r)
397. r0397: Dihydrobiopterin(c) + NADH(c) <=> Tetrahydrobiopterin(c) + NAD+(c)
398. r0398: Dihydrobiopterin(c) + NADPH(c) <=> Tetrahydrobiopterin(c) + NADP+(c)
399. r0399: Tetrahydrobiopterin(c) + Phenylalanine(c) + O2(c) <=> Dihydrobiopterin(c) + Tyrosine(c) + H2O(c)
400. r0400: NAD+(c) + O2(c) + N-Acetylneuraminate(c) <=> NeuNGc(c) + NADH(c) + H2O(c)